Organism: Homo sapiens
Source: CollecTRI2
Regulator class: candidate transcription cofactor
Content: signed links from curated resources and from text mining of abstracts (ExTRI2); counts in brackets are statements of an increase or a decrease

Activated targets (34):
- ITGA5 (integrin subunit alpha 5): ExTRI2; PMID 25143392
- VIM (vimentin): ExTRI2; PMID 37460341
- PNKP (polynucleotide kinase 3'-phosphatase): ExTRI2 (4 up, 0 down); PMID 32205441, 25633985, 25590633
- YAP1 (Yes1 associated transcriptional regulator): ExTRI2 (3 up, 0 down); PMID 37349820, 37818078
- CHEK1 (checkpoint kinase 1): ExTRI2 (2 up, 0 down); PMID 28180282
- ANKRD1 (ankyrin repeat domain 1): ExTRI2; PMID 37349820
- CDH1 (cadherin 1): ExTRI2; PMID 37460341
- PPARGC1A (PPARG coactivator 1 alpha): ExTRI2; PMID 24675225
- PPP3CA (protein phosphatase 3 catalytic subunit alpha): ExTRI2 (2 up, 0 down); PMID 37349820, 37818078
- EIF5A2 (eukaryotic translation initiation factor 5A2): ExTRI2; PMID 34428509
- MAPT (microtubule associated protein tau): ExTRI2; PMID 37693404
- SOD2 (superoxide dismutase 2): ExTRI2 (4 up, 0 down); PMID 21536589, 24675225
- HCRTR1 (hypocretin receptor 1): ExTRI2; PMID 25849891
- APP (amyloid beta precursor protein): ExTRI2; PMID 11466410
- IL6 (interleukin 6): ExTRI2; PMID 20150225
- CASP3 (caspase 3): ExTRI2; PMID 16112867
- CD274 (CD274 molecule): ExTRI2; PMID 38038129
- CST3 (cystatin C): ExTRI2; PMID 24606172
- CASP9 (caspase 9): ExTRI2; PMID 16112867
- AKT1 (AKT serine/threonine kinase 1): ExTRI2 (2 up, 0 down); PMID 29902454, 33613103
- FUZ (fuzzy planar cell polarity protein): ExTRI2; PMID 30026307
- CCN2 (cellular communication network factor 2): ExTRI2 (2 up, 0 down); PMID 37349820, 37818078
- BAX (BCL2 associated X, apoptosis regulator): ExTRI2 (4 up, 0 down); PMID 16112867
- CGA (glycoprotein hormones, alpha polypeptide): ExTRI2 (3 up, 0 down); PMID 8674847
- NR3C1 (nuclear receptor subfamily 3 group C member 1): ExTRI2; PMID 38227368
- GFAP (glial fibrillary acidic protein): ExTRI2; PMID 25869927
- KLF4 (KLF transcription factor 4): ExTRI2; PMID 31563563
- HCRTR2 (hypocretin receptor 2): ExTRI2; PMID 25849891
- PFKFB3 (6-phosphofructo-2-kinase/fructose-2,6-biphosphatase 3): ExTRI2; PMID 37961108
- MTOR (mechanistic target of rapamycin kinase): ExTRI2; PMID 29902454
- PCNA (proliferating cell nuclear antigen): ExTRI2; PMID 37460341
- MMP2 (matrix metallopeptidase 2): ExTRI2; PMID 11466410
- HDAC6 (histone deacetylase 6): ExTRI2; PMID 37460341
- PFKL (phosphofructokinase, liver type): ExTRI2; PMID 35488942

Repressed targets (21):
- VDAC1 (voltage dependent anion channel 1): ExTRI2; PMID 35682609
- CDKN2A (cyclin dependent kinase inhibitor 2A): ExTRI2; PMID 20150225
- CA11 (carbonic anhydrase 11 (inactive)): ExTRI2; PMID 23184527
- SLC2A3 (solute carrier family 2 member 3): ExTRI2 (1 up, 1 down); PMID 35488942
- EIF4EBP1 (eukaryotic translation initiation factor 4E binding protein 1): ExTRI2; PMID 29902454
- BCL2L11 (BCL2 like 11): ExTRI2; PMID 34322387
- MDC1 (mediator of DNA damage checkpoint 1): ExTRI2; PMID 28275011
- PTEN (phosphatase and tensin homolog): ExTRI2 (1 up, 6 down); PMID 24292675, 29902454, 36385557
- PTENP1 (phosphatase and tensin homolog pseudogene 1): ExTRI2; PMID 24292675
- HCRT (hypocretin neuropeptide precursor): ExTRI2 (0 up, 2 down); PMID 17618058, 25324552
- HSPB1 (heat shock protein family B (small) member 1): ExTRI2 (2 up, 2 down); PMID 12832059, 16126176, 19429074
- ITPR1 (inositol 1,4,5-trisphosphate receptor type 1): ExTRI2; PMID 19036964
- FOS (Fos proto-oncogene, AP-1 transcription factor subunit): ExTRI2; PMID 25068645
- CCND3 (cyclin D3): ExTRI2; PMID 20150225
- BECN1 (beclin 1): ExTRI2; PMID 28445460
- BCL2L1 (BCL2 like 1): ExTRI2 (0 up, 5 down); PMID 16112867, 34322387
- CA8 (carbonic anhydrase 8 (inactive)): ExTRI2; PMID 23184527
- PFKM (phosphofructokinase, muscle): ExTRI2; PMID 35488942
- SOD1 (superoxide dismutase 1): ExTRI2; PMID 22761419
- BCL2 (BCL2 apoptosis regulator): ExTRI2 (2 up, 3 down); PMID 17983597, 15504352
- CDK6 (cyclin dependent kinase 6): ExTRI2; PMID 20150225

Targets with no sign in the literature, given a positive sign by the database's default rules (8):
- SLC6A3 (solute carrier family 6 member 3): ExTRI2; PMID 19672991
- OGT (O-linked N-acetylglucosamine (GlcNAc) transferase): ExTRI2; PMID 34785590
- HIF1A (hypoxia inducible factor 1 subunit alpha): ExTRI2; PMID 31379806
- LAMTOR1 (late endosomal/lysosomal adaptor, MAPK and MTOR activator 1): ExTRI2; PMID 31379806
- TP53 (tumor protein p53): ExTRI2; PMID 27851749
- CYCS (cytochrome c, somatic): ExTRI2; PMID 24675225
- NUP62 (nucleoporin 62): ExTRI2; PMID 36980234
- RNF8 (ring finger protein 8): ExTRI2; PMID 31613024

Regulator: ATXN3 (ataxin 3)
